SDPR: innate immunity interactions
Curated in InnateDB. Organism: Homo sapiens.

- Complex of 103 interactors (physical association). anti bait coimmunoprecipitation, peripheral blood, PMID 22278372